ARP9 (SGD:S000004636)
Organism: Saccharomyces cerevisiae S288C
Type: Gene Ontology causal activity model

Annotated activities:
- ARP9 acts in nucleosome disassembly [direct assay: PMID 16492771]
- ARP9 acts in positive regulation of transcription by RNA polymerase II [mutant phenotype: PMID 9726966]
- ARP9 acts in chromatin remodeling [direct assay: PMID 12183366]
- ARP9 acts in transcription elongation by RNA polymerase II [direct assay: PMID 17081996]
Other statements:
- ARP9 (located in nucleus) [direct assay: PMID 11011149]
- ARP9 (part of RSC-type complex) [direct assay: PMID 12183366]
- ARP9 (part of SWI/SNF complex) [direct assay: PMID 9726966]